Obstructive asymmetric septal hypertrophy
Organism: Homo sapiens
Source: DisGeNet, disease

Members (7):
1. MYBPC3, MYH6, MYH7, MYL2, TNNI3, TNNT2, TPM1